Pathway: phospholipid metabolism
Organism: Pseudoalteromonas translucida (strain TAC 125)

Class: Lipid metabolism

Member: Phosphate acyltransferase, gene plsX (PSHAa1810), UniProt Q3IHD8, EC 2.3.1.274
  a fatty acyl-[ACP] + phosphate = an acyl phosphate + holo-[ACP] [RHEA:42292]
  Location: Cytoplasm
  Function: Catalyzes the reversible formation of acyl-phosphate (acyl-PO(4)) from acyl-[acyl-carrier-protein] (acyl-ACP). This enzyme utilizes acyl-ACP as fatty acyl donor, but not acyl-CoA.
  Evidence for the pathway: by sequence model
Member: Glycerol-3-phosphate acyltransferase, gene plsY (PSHAa2303), UniProt Q3IHX2, EC 2.3.1.275
  an acyl phosphate + sn-glycerol 3-phosphate = a 1-acyl-sn-glycero-3-phosphate + phosphate [RHEA:34075]
  Location: Cell inner membrane; Multi-pass membrane protein
  Evidence for the pathway: by sequence model
